HTLV-1 Tax to NFY-mediated transcription
KEGG network element N00508, Homo sapiens
Type: Pathogen

## Definition
TAX -> NFYB => MHCII

## Steps
Step 1: TAX (tax) activates NFYB.
Step 2: NFYB induces expression of MHCII (HLA-DMA, HLA-DMB, HLA-DOA, HLA-DOB, HLA-DPA1, HLA-DPB1, HLA-DQA1, HLA-DQA2, HLA-DQB1, HLA-DRA, HLA-DRB1, HLA-DRB3, HLA-DRB4, HLA-DRB5).

## Perturbants
* K21857 (TAX)  tax; HTLV protein Tax-1

## Genes
* NFYB; nuclear transcription factor Y subunit beta (GeneID 4801)
* HLA-DMA; major histocompatibility complex, class II, DM alpha (GeneID 3108)
* HLA-DMB; major histocompatibility complex, class II, DM beta (GeneID 3109)
* HLA-DOA; major histocompatibility complex, class II, DO alpha (GeneID 3111)
* HLA-DOB; major histocompatibility complex, class II, DO beta (GeneID 3112)
* HLA-DPA1; major histocompatibility complex, class II, DP alpha 1 (GeneID 3113)
* HLA-DPB1; major histocompatibility complex, class II, DP beta 1 (GeneID 3115)
* HLA-DQA1; major histocompatibility complex, class II, DQ alpha 1 (GeneID 3117)
* HLA-DQA2; major histocompatibility complex, class II, DQ alpha 2 (GeneID 3118)
* HLA-DQB1; major histocompatibility complex, class II, DQ beta 1 (GeneID 3119)
* HLA-DRA; major histocompatibility complex, class II, DR alpha (GeneID 3122)
* HLA-DRB1; major histocompatibility complex, class II, DR beta 1 (GeneID 3123)
* HLA-DRB3; major histocompatibility complex, class II, DR beta 3 (GeneID 3125)
* HLA-DRB4; major histocompatibility complex, class II, DR beta 4 (GeneID 3126)
* HLA-DRB5; major histocompatibility complex, class II, DR beta 5 (GeneID 3127)

## Network maps
* Human T-cell leukemia virus 1 (HTLV-1) (nt06160)

## Pathways
* Human T-cell leukemia virus 1 infection (hsa05166)

## Diseases
* Adult T-cell leukemia (H00009)

## References
* Pise-Masison CA et al. Physical and functional interaction between the human T-cell lymphotropic virus type 1 Tax1 protein and the CCAAT binding protein NF-Y. Mol Cell Biol 17:1236-43 (1997) PMID:9032250
* Boxus M et al. The HTLV-1 Tax interactome. Retrovirology 5:76 (2008) doi:10.1186/1742-4690-5-76
